Organism: Homo sapiens

Regulation collected from pathway and interaction resources:
Signalling regulators without a cited paper, each inhibits [this gene product]: GNAT2, PDE6C, PDE6H [Wang]
E2F4 (Transcription factor E2F4) regulates transcription of [this gene product] [HTRIdb; PMID 17531812]
Binding partners, no direction known: CNGA3 [HINT, Wang; PMID 34969976, 37463923]

Intercellular roles and location: ion channel, plasma membrane, receptor, transmembrane, transporter

Target: CNGB3
Identifier: Q9NQW8
Protein name: Cyclic nucleotide-gated channel beta-3